Orotic Acid
organism not stated, Comparative Toxicogenomics Database, MeSH D009963

Effects on cell and tissue processes:
- Orotic Acid inhibits the reaction [TNFSF10 protein results in increased apoptotic process], in HT29 Cells (PMID 15878985)
